Organism: Homo sapiens

Components:
- CCZ1 (Vacuolar fusion protein CCZ1 homolog, UniProt P86791)
- MON1A (Vacuolar fusion protein MON1 homolog A, UniProt Q86VX9)
- RMC1 (Regulator of MON1-CCZ1 complex, UniProt Q96DM3)

Reactome: R-HSA-8877446
Evidence: biological system reconstruction evidence based on paralogy evidence used in manual assertion (ECO:0005546)
References: PMID 33144569

Complex: MON1-CCZ1 guanyl-nucleotide exchange factor complex, MON1A variant
Complex Portal accession: CPX-8153
Also called: Mon1-Ccz1-C18orf8 complex; MCC complex

Guanyl-nucleotide exchange factor complex required to activate the endosomal GTPase RAB7A/B (P51149/Q96AH8). The complex is recruited to endosomal membranes by phosphatidylinositol 3-phosphate and its activation of RAB7 drives RAB5 (P20339/P61020)-to-RAB7 conversion, endosome maturation and fusion with the vacuolar/lysosomal compartment. RAB7 activation additionally causes NPC1 (O15118)-dependent lysosomal cholesterol export

Gene Ontology: Mon1-Ccz1 complex (GO:0035658); late endosome (GO:0005770); guanyl-nucleotide exchange factor activity (GO:0005085); GTPase activator activity (GO:0005096)